# cystatin-SA
KEGG ortholog K13898
Symbol: CST2

[Pathways]
  Salivary secretion (map04970)

[Functional classification]
  KEGG Orthology (KO) > Brite Hierarchies > Protein families: metabolism > Peptidases and inhibitors
  Peptidases and inhibitors > Peptidase inhibitors > Family I25: cystatin family

[Genes in model organisms]
  Homo sapiens (human): CST2

[Cross-references]
  GO: 0004869

[References]
  Bobek LA and Levine MJ. Cystatins--inhibitors of cysteine proteinases. Crit Rev Oral Biol Med 3:307-32 (1992) PMID:1391414
